Reaction: O2 + 3,4-Dihydroxy-trans-cinnamate <-> 3-(2-Carboxyethenyl)-cis,cis-muconate (SABIO-RK)